Kinase: FYN (FYN proto-oncogene, Src family tyrosine kinase)
Species: Sus scrofa
Database: PhosphoSitePlus kinase-substrate dataset
Notation: residue and position, then seven residues on each side, with modifiable residues in lower case

Substrates (1):
- DAB1 (DAB adaptor protein 1): Y197 SQKKEGVyDVPKSQP (in vivo, human kinase); Y198 EDVEDPVyQyIVFEA (in vivo, human kinase); Y200 VEDPVyQyIVFEAGH (in vivo, human kinase); Y185 KQCEQAVyQVPTSQK (in vivo, human kinase); Y232 SQKKEGVyDVPKSQP (in vivo, human kinase); Y185 KQCEQAVyQTILEED (in vivo, human kinase)
